Text mining of the figure suggests these Homo sapiens genes: CXCL12, CSF1, TAM, TH, NOTCH3, ARID3B, TLR4, STAT3, HES1, STAT1, HEY

Caption: The Notch signaling pathway promotes the progression of CRC by shaping an immunosuppressive microenvironment. A The non-canonical Notch pathway mediates immune evasion and therapy resistance by upregulating PD-L1 expression on colorectal cancer stem cells (CRCSCs). B Activation of Notch3 recruits macrophages, promotes tumor growth and liver metastasis, and its high expression is associated with poor prognosis. C Upregulation of Notch4 in TAMs enhances their immunosuppressive phenotype by suppressing the release of pro-inflammatory cytokines through the remodeling of key signaling pathways such as STAT1, STAT3, and NF-κB, while also integrating multiple pathways to maintain inflammatory balance. (Created by biorender.com)
Paper: The dual role of the Notch signaling pathway in digestive system cancers. Dairong Xiang, et al. Eur J Med Res. 2026;31(NA). PMC12918237, F3
Pathway figure: Notch signaling pathway promotes the progression of CRC by shaping an immunosuppressive microenvironment
